oatx (ZFIN:ZDB-GENE-070115-1)
Organism: Danio rerio
Type: Gene Ontology causal activity model

Annotated activities:
- oatx has transmembrane transporter activity; input organic anion [direct assay: PMID 31255699]
Other statements:
- oatx (located in plasma membrane) [direct assay: PMID 31255699]